MNXR161597: Phospholipid: diacylglycerol acyltransferase (14:0/20:5(5Z,8Z,11Z,14Z,17Z)/20:4(5Z,8Z,11Z,14Z))

Reaction: 1,2-Diacyl-sn-glycerol(14:0/20:5(5Z,8Z,11Z,14Z,17Z)) (MNXM1091508) + Phosphatidylcholine(16:0/20:4(5Z,8Z,11Z,14Z)) (MNXM1093728) = 1-16:0-2-lysophosphatidylcholine (MNXM1091649) + Triacylglycerol (14:0/20:5(5Z,8Z,11Z,14Z,17Z)/20:4(5Z,8Z,11Z,14Z)) (MNXM1094168)
Not balanced or not checked.
Compounds:
- 1,2-Diacyl-sn-glycerol(14:0/20:5(5Z,8Z,11Z,14Z,17Z)) (MNXM1091508; biggM:12dgr140205n3)
- Phosphatidylcholine(16:0/20:4(5Z,8Z,11Z,14Z)) (MNXM1093728; biggM:pc160204n6)
- 1-16:0-2-lysophosphatidylcholine (MNXM1091649; biggM:1agpc160)
- Triacylglycerol (14:0/20:5(5Z,8Z,11Z,14Z,17Z)/20:4(5Z,8Z,11Z,14Z)) (MNXM1094168; biggM:tag140205n3204n6)

The same reaction in each source database:
- BiGG PLDAGAT_MYRS_EPA_ARA_PC_2_c (Phospholipid: diacylglycerol acyltransferase (14:0/20:5(5Z,8Z,11Z,14Z,17Z)/20:4(5Z,8Z,11Z,14Z))): 1-16:0-2-lysophosphatidylcholine + Triacylglycerol (14:0/20:5(5Z,8Z,11Z,14Z,17Z)/20:4(5Z,8Z,11Z,14Z)) = 1,2-Diacyl-sn-glycerol(14:0/20:5(5Z,8Z,11Z,14Z,17Z)) + Phosphatidylcholine(16:0/20:4(5Z,8Z,11Z,14Z))
